ZNF432 protein (gene ZNF432, UniProt A7E361, BMDBP01700)

Organism: Bos taurus
Type: enzyme
General function: Involved in nucleic acid binding

Associated metabolites
trans-Aconitic acid